Candidate Homo sapiens genes, from OCR of the figure and alias matching: TRIM38, DKK3, LATS2, LATS1, HHIP, SIGIRR, PTCH1, CITED2, AXIN2, SOCS1, HES1, DUSP6, CTNNB1

Caption: Genes encoding downstream NFLs evolve at a slower and more consistent rate comopared to genes encoding upstream NFLs. In the left panel ω=dN/dS values for upstream and downstream NFLs are shown and the biological pathway is indicated in the parentheses. The ω values are shown for 20 downstream and 25 upstream NFLs. The ω values for human genes (H−) are from Liu et al. (2014), Drosopila melanogaster (D−) genes are from flyDIVaS_v1.2 (Clark et al. 2007; Stanley and Kulathinal 2016), mouse-rat (M−) and zebra finch-chicken (Z−) data are from BioMart Ensembl 99 (http://jan2020.archive.ensembl.org/biomart/martview). Statistical analyses using bootstrapping while accounting for species-specific ω and the effect of orthologous genes shows that downstream genes evolve at slower and more consistent rates (see supplementary methods, Supplementary Material online and supplementary fig. S1, Supplementary Material online for full details). The function of five upstream and five downstream NFLs are summarized in the right panel
Paper: How the Structure of Signaling Regulation Evolves: Insights From an Evolutionary Model. Danial Asgari, et al. Mol Biol Evol. 2025 May;42(5). PMC12093320, F1
Pathway figure: Genes encoding downstream NFLs evolve at a slower and more consistent rate comopared to genes encoding upstream NFLs
